A compound

## Properties
- Formula: C5H9NO5
- Exact mass: 163.0481
- Mol weight: 163.13

## Reactions
- this compound + 2-Oxoglutarate <=> 4-Hydroxy-2-oxoglutarate + L-Glutamate (R03266, EC 2.6.1.23)

This compound is 4-Hydroxy-L-glutamate.
KEGG compound C03079
Also called: 4-Hydroxy-L-glutamic acid

## Comment
- Generic compound in reaction hierarchy

## Cross-references
- PubChem: 5977
- PDB-CCD: 3GL[PDBj]
- NIKKAJI: J38.135G
